DTTP biosynthesis in Escherichia coli (strain K12 / MC4100 / BW2952)

Class: Pyrimidine metabolism

Member: Thymidylate synthase, gene thyA (BWG_2562), UniProt C4ZZX9, EC 2.1.1.45
  dUMP + (6R)-5,10-methylene-5,6,7,8-tetrahydrofolate = 7,8-dihydrofolate + dTMP [RHEA:12104]
  Location: Cytoplasm
  Function: Catalyzes the reductive methylation of 2'-deoxyuridine-5'-monophosphate (dUMP) to 2'-deoxythymidine-5'-monophosphate (dTMP) while utilizing 5,10-methylenetetrahydrofolate (mTHF) as the methyl donor and reductant in the reaction, yielding dihydrofolate (DHF) as a by-product. This enzymatic reaction provides an intracellular de novo source of dTMP, an essential precursor for DNA biosynthesis.
  Evidence for the pathway: by sequence model
